Ortholog: protocadherin-16/23
KEGG ortholog K16507
Symbol: DCHS1_2, PCDH16_23

Pathways:
Hippo signaling pathway - fly (map04391)
Hippo signaling pathway - multiple species (map04392)
Cadherin signaling (map04519)

Diseases:
Van Maldergem syndrome (H01393)
Mitral valve prolapse (H01868)

Functional classification:
KEGG Orthology (KO) > Brite Hierarchies > Protein families: signaling and cellular processes > Cell adhesion molecules
Cell adhesion molecules > Cadherins > Cadherin related

Genes in model organisms:
Homo sapiens (human): DCHS2, DCHS1
Mus musculus (house mouse): Dchs2, Dchs1
Drosophila melanogaster (fruit fly): ds
Caenorhabditis elegans (nematode): cdh-1
Rattus norvegicus (rat): Dchs1, Dchs2
Danio rerio (zebrafish): dchs2, dchs1a, dchs1b

References:
Nakajima D et al. Identification of three novel non-classical cadherin genes through comprehensive analysis of large cDNAs. Brain Res Mol Brain Res 94:85-95 (2001) doi:10.1016/S0169-328X(01)00218-2
Thomas C and Strutt D. The roles of the cadherins Fat and Dachsous in planar polarity specification in Drosophila. Dev Dyn 241:27-39 (2012) doi:10.1002/dvdy.22736
Hong JC et al. Identification of new human cadherin genes using a combination of protein motif search and gene finding methods. J Mol Biol 337:307-17 (2004) doi:10.1016/j.jmb.2004.01.026
Cappello S et al. Mutations in genes encoding the cadherin receptor-ligand pair DCHS1 and FAT4 disrupt cerebral cortical development. Nat Genet 45:1300-8 (2013) doi:10.1038/ng.2765
